MNXR117982: reaction in the MetaNetX namespace

Reaction: malonyl-CoA (MNXM1106093) + a reduced two electron carrier (MNXM36) + a stearoyl-[acp] (MNXM6439) = 2 CO2 (MNXM13) + nonadec-1-ene (MNXM64859) + CoA (MNXM727276) + a soluble [acyl-carrier protein] (MNXM740695) + Acceptor (MNXM8975)
Not balanced or not checked.
EC numbers: 2.3.1

The same reaction in each source database:
- MetaCyc RXN-13261: a stearoyl-[acp] + malonyl-CoA + a reduced two electron carrier + H+ => 1-nonadecene + 2 CO2 + a soluble [acyl-carrier protein] + coenzyme A + an oxidized electron carrier
